EFCAB12 (Homo sapiens): relations recorded in Comparative Toxicogenomics Database

EFCAB12 is affected by 17beta-hydroxy-5alpha-androstan-3-one [PMID 29581250]; S-(1,2-dichlorovinyl)-L-cysteine [PMID 35811015]; aflatoxin B1 [PMID 22100608, 27153756, 30157460]; benzo[a]pyrene [PMID 27901495, 32234424]; clothianidin [PMID 29044138]; cyclosporin A [PMID 25562108]; enzalutamide [PMID 29581250]; mancozeb [PMID 33396126]; methylisothiazolinone [PMID 31629900].